Organism: Homo sapiens
Source: DisGeNet, disease

Members (3):
BMP2, BMPR1B, GDF5

Category: BRACHYDACTYLY, TYPE A2